Pathway figure: Photoreceptor metabolic reprogramming: current understanding and therapeutic implications
Paper: Photoreceptor metabolic reprogramming: current understanding and therapeutic implications. Warren W. Pan, et al. Commun Biol. 2021;4:245. PMC7904922, F6
Text mining of the figure suggests these Homo sapiens genes: GAPDH, GSR, SOD1, SOD2, GOT2, GOT1, MDH1, MAL, ME1, GLS
Text mining of the figure suggests these Mus musculus genes: Gapdh, H20, Gsr, Sod1, Sod2, Got2, Got1, Mdh1, Mal, Gls

Caption: Exposure to light and oxygen and oxidative phosphorylation via the ETC (electron transport chain) generates ROS (reactive oxygen species) that can be reduced via NADPH, GSH (glutathione), and antioxidant enzyme systems. NADPH is a key reducing equivalent that can be generated by the PPP (pentose phosphate pathway), serine metabolism, and ME1 (malic enzyme 1). NADPH reduces GSSG via GSR (glutathione reductase) to GSH, which is generated from serine metabolism and Glu (glutamate). GSH powers the enzyme system GPx (glutathione-peroxidase), which along with the other systems catalase and SOD1/2 (superoxide dismutase 1 and 2) helps reduce ROS. Nearby MGCs can provide Gln (glutamine) to photoreceptors, where it is converted to Glu and enters the TCA cycle or shunted out of the mitochondria as αKG (alpha ketoglutarate) via OGC (oxoglutarate carrier). IDH3 (isocitrate dehydrogenase 3), GAPDH (glyceraldehyde 3-phosphate dehydrogenase), PKM2 (pyruvate kinase muscle isoform 2), H2O2 (hydrogen peroxide), Glucose-6-P (glucose-6-phosphate), GAP (glyceraldehyde 3-phosphate), 3PG (3-phosphoglyceric acid), GLUD (glutamate dehydrogenase), GOT2 (glutamic-oxaloacetic transaminase 2), OAA (oxaloacetate), Asp (aspartate), AGC (aspartate-glutamate carrier).
